Organism: Homo sapiens
Source: miRTarBase
Content: experimentally tested microRNA to target interactions; genes are those of the organism named

Weak evidence from HITS-CLIP, PMID 19536157 (11):
- CYP4F11 (cytochrome P450 family 4 subfamily F member 11)
- TPCN2 (two pore segment channel 2)
- RARS2 (arginyl-tRNA synthetase 2, mitochondrial)
- MAPK8IP2 (mitogen-activated protein kinase 8 interacting protein 2)
- RILPL1 (Rab interacting lysosomal protein like 1)
- ATXN3 (ataxin 3)
- RNF145 (ring finger protein 145)
- PPP3CC (protein phosphatase 3 catalytic subunit gamma)
- ZNF549 (zinc finger protein 549)
- BTNL3 (butyrophilin like 3)
- SLC4A1AP (solute carrier family 4 member 1 adaptor protein)

Weak evidence from HITS-CLIP, PMID 22927820 (3):
HNRNPU, SPRED1, ZNF716

Weak evidence from HITS-CLIP, PMID 23313552 (41):
- ADH5 (alcohol dehydrogenase 5 (class III), chi polypeptide)
- ADNP2 (ADNP homeobox 2)
- B4GALT7 (beta-1,4-galactosyltransferase 7)
- BRMS1L (BRMS1 like transcriptional repressor)
- CCDC38 (coiled-coil domain containing 38)
- CCDC80 (coiled-coil domain containing 80)
- CCNB1 (cyclin B1)
- COX6B1 (cytochrome c oxidase subunit 6B1)
- DCAF15 (DDB1 and CUL4 associated factor 15)
- EIF2S3 (eukaryotic translation initiation factor 2 subunit gamma)
- FNIP1 (folliculin interacting protein 1)
- GAPVD1 (GTPase activating protein and VPS9 domains 1)
- GNG4 (G protein subunit gamma 4)
- GOLGA1 (golgin A1)
- GSTCD (glutathione S-transferase C-terminal domain containing)
- IRAK1BP1 (interleukin 1 receptor associated kinase 1 binding protein 1)
- KLHL30 (kelch like family member 30)
- MOCS3 (molybdenum cofactor synthesis 3)
- MTHFD1 (methylenetetrahydrofolate dehydrogenase, cyclohydrolase and formyltetrahydrofolate synthetase 1)
- MYLK3 (myosin light chain kinase 3)
- NIF3L1 (NGG1 interacting factor 3 like 1)
- NNMT (nicotinamide N-methyltransferase)
- OSMR (oncostatin M receptor)
- PDK3 (pyruvate dehydrogenase kinase 3)
- PLCXD1 (phosphatidylinositol specific phospholipase C X domain containing 1)
- PRR13 (proline rich 13)
- PSD4 (pleckstrin and Sec7 domain containing 4)
- PTK6 (protein tyrosine kinase 6)
- RAB19 (RAB19, member RAS oncogene family)
- RAB33B (RAB33B, member RAS oncogene family)
- SLC25A32 (solute carrier family 25 member 32)
- SLC27A1 (solute carrier family 27 member 1)
- SNRPD1 (small nuclear ribonucleoprotein D1 polypeptide)
- SNX4 (sorting nexin 4)
- SUMO2 (small ubiquitin like modifier 2)
- TRIM72 (tripartite motif containing 72)
- TRUB2 (TruB pseudouridine synthase family member 2)
- ZMYM1 (zinc finger MYM-type containing 1)
- ZNF117 (zinc finger protein 117)
- ZNF749 (zinc finger protein 749)
- ZNF850 (zinc finger protein 850)

Weak evidence from HITS-CLIP, PMID 23706177 (35):
- THBS1 (thrombospondin 1)
- CEP57L1 (centrosomal protein 57 like 1)
- SMS (spermine synthase)
- VHLL (VHL like)
- TFCP2 (transcription factor CP2)
- SCRG1 (stimulator of chondrogenesis 1)
- MACC1 (MET transcriptional regulator MACC1)
- ZNF383 (zinc finger protein 383)
- STX2 (syntaxin 2)
- SCAMP4 (secretory carrier membrane protein 4)
- SCN3B (sodium voltage-gated channel beta subunit 3)
- MCUR1 (mitochondrial calcium uniporter regulator 1)
- KAT7 (lysine acetyltransferase 7)
- HRH4 (histamine receptor H4)
- PRORP (protein only RNase P catalytic subunit)
- MTX3 (metaxin 3)
- PCCB (propionyl-CoA carboxylase subunit beta)
- INTS7 (integrator complex subunit 7)
- TRMT9B (tRNA methyltransferase 9B (putative))
- F2RL2 (coagulation factor II thrombin receptor like 2)
- PLAAT3 (phospholipase A and acyltransferase 3)
- RFC2 (replication factor C subunit 2)
- KATNAL1 (katanin catalytic subunit A1 like 1)
- PRICKLE1 (prickle planar cell polarity protein 1)
- ZNF578 (zinc finger protein 578)
- IBA57 (iron-sulfur cluster assembly factor IBA57)
- ZDBF2 (zinc finger DBF-type containing 2)
- JAM2 (junctional adhesion molecule 2)
- DMAC2L (distal membrane arm assembly component 2 like)
- COX18 (cytochrome c oxidase assembly factor COX18)
- TMEM154 (transmembrane protein 154)
- MRO (maestro)
- DNAH9 (dynein axonemal heavy chain 9)
- MRPS10 (mitochondrial ribosomal protein S10)
- CIITA (class II major histocompatibility complex transactivator)

Weak evidence from HITS-CLIP, PMID 23824327 (16):
CDH7, CNBP, DENND5B, FBXW2, FNBP1, MAK, METTL14, NRXN3, OSBPL2, PLCE1, SIGLEC9, SLC24A4, SNX1, TPM3, TRIM71, ZNF500

Weak evidence from HITS-CLIP, PMID 24906430 (2):
NOP14, TBC1D24

Weak evidence from HITS-CLIP, PMID 27418678 (4):
- TRAPPC2 (trafficking protein particle complex subunit 2)
- PTCD3 (pentatricopeptide repeat domain 3)
- CASTOR2 (cytosolic arginine sensor for mTORC1 subunit 2)
- SP110 (SP110 nuclear body protein)

Weak evidence from PAR-CLIP, PMID 20371350 (5):
TAF8, HNRNPDL, TRAF6, PARP2, MSL2

Weak evidence from PAR-CLIP, PMID 21572407 (14):
- RSL1D1 (ribosomal L1 domain containing 1)
- CNNM4 (cyclin and CBS domain divalent metal cation transport mediator 4)
- BMP3 (bone morphogenetic protein 3)
- NCR3LG1 (natural killer cell cytotoxicity receptor 3 ligand 1)
- DSTN (destrin, actin depolymerizing factor)
- DUSP28 (dual specificity phosphatase 28)
- CDCA4 (cell division cycle associated 4)
- CLEC7A (C-type lectin domain containing 7A)
- SYAP1 (synapse associated protein 1)
- ENTPD5 (ectonucleoside triphosphate diphosphohydrolase 5)
- NCBP3 (nuclear cap binding subunit 3)
- NUP155 (nucleoporin 155)
- PEX11B (peroxisomal biogenesis factor 11 beta)
- RHEBP1 (RHEB pseudogene 1)

Weak evidence from PAR-CLIP, PMID 22012620 (2):
- MOCOS (molybdenum cofactor sulfurase)
- SKP1 (S-phase kinase associated protein 1)

Weak evidence from PAR-CLIP, PMID 22100165 (13):
ACSL3, CDADC1, CRNKL1, GASK1B, INIP, LNPK, MED21, PRPF4, TAB2, THAP1, THUMPD3, TMEM196, UQCC6

Weak evidence from PAR-CLIP, PMID 22291592 (2):
- SOAT2 (sterol O-acyltransferase 2)
- LBR (lamin B receptor)

Weak evidence from PAR-CLIP, PMID 23446348 (28):
- TRIM66 (tripartite motif containing 66)
- SAMD8 (sterile alpha motif domain containing 8)
- SLC35E1 (solute carrier family 35 member E1)
- CASP10 (caspase 10)
- IGF1 (insulin like growth factor 1)
- OR7D2 (olfactory receptor family 7 subfamily D member 2)
- CDK19 (cyclin dependent kinase 19)
- CERT1 (ceramide transporter 1)
- SPTBN2 (spectrin beta, non-erythrocytic 2)
- LRRC58 (leucine rich repeat containing 58)
- ZNF514 (zinc finger protein 514)
- PGPEP1 (pyroglutamyl-peptidase I)
- PRKAR2A (protein kinase cAMP-dependent type II regulatory subunit alpha)
- MXI1 (MAX interactor 1, dimerization protein)
- PRPS1L1 (phosphoribosyl pyrophosphate synthetase 1 like 1)
- STX7 (syntaxin 7)
- EBNA1BP2 (EBNA1 binding protein 2)
- CDC14B (cell division cycle 14B)
- TIGAR (TP53 induced glycolysis regulatory phosphatase)
- DBT (dihydrolipoamide branched chain transacylase E2)
- BMP8A (bone morphogenetic protein 8a)
- SPTLC2 (serine palmitoyltransferase long chain base subunit 2)
- NCKIPSD (NCK interacting protein with SH3 domain)
- PTBP2 (polypyrimidine tract binding protein 2)
- SMC5 (structural maintenance of chromosomes 5)
- PFAS (phosphoribosylformylglycinamidine synthase)
- CTSB (cathepsin B)
- NPAP1 (nuclear pore associated protein 1)

Weak evidence from PAR-CLIP, PMID 23592263 (127):
ABHD14B ACOT9 ACSBG1 ACTR1A AGTRAP AHR AP1S3 ARHGEF2 ARPP19 ATG12 ATG13 ATP5F1A ATP5MJ AVL9 BPTF C3 CARD8 CARNMT1 CCDC117 CCDC125 CDC5L CEP97 CLCC1 CLDND1 COL8A1
CPA4 CRLF3 CYP2B6 DCPS DDX19A DISC1 DNAL1 DPH2 DPM2 DTX3L DUSP19 FAM162A FKBP5 FRMD8 GABPB1 GABRR2 GDE1 GEMIN6 GLG1 GM2A GNL3L GPRASP3 GSR GTF2F1 GUF1
HAVCR1 HERPUD1 HSD3B7 HSPA6 IFNAR1 IFNLR1 KBTBD12 KRR1 KRT8 LGSN LYRM4 MARVELD2 MPL MPLKIP MRPS14 MXRA7 NARF NDRG3 NEDD4L NME1-NME2 NME2 NMNAT1 NOM1 NT5DC3 NUFIP2
OTULINL PGAM5 PHF5A POFUT2 PTGES3L PTPRF RBBP8 RFTN2 RHD RHOB RNF126 SACK1B SCO1 SEC24A SERAC1 SIKE1 SLC25A33 SLC35F6 SLFN12L SMAD5 SPPL2A SRGAP1 SRRD SRSF1 STK17B
TASOR TBC1D5 TFDP2 TFPI TIFA TIPIN TOR1B TRIB1 TTC39B UBE2S UGGT1 WDR26 XPOT ZC3H6 ZFAND4 ZFP69B ZFX ZNF17 ZNF264 ZNF385A ZNF573 ZNF585B ZNF587 ZNF639 ZNF70
ZNF843 ZNRF3

Weak evidence from PAR-CLIP, PMID 24398324 (4):
- CDC50B (cell division cycle 50 P4-ATPase accessory subunit B)
- H2BC5 (H2B clustered histone 5)
- NRBF2 (nuclear receptor binding factor 2)
- SNTN (sentan, cilia apical structure protein)

Weak evidence from PAR-CLIP, PMID 26701625 (76):
ADAMTSL1, ALG9, AP3S2, ARPIN, ARPIN-AP3S2, ATP6V0E1, ATP8B2, C11orf98, C17orf75, CBS, CD226, CD3G, CDCP1, CHST1, EVI5, FAHD1, FBXW8, GCM1, GEN1, GPAT4, HCAR1, HP1BP3, IRGQ, KDM2A, KIAA0513,
LILRA2, LINC01556, MAPKAPK5, MICB, MMACHC, MRPL44, MTPAP, MYC, MYO18A, MYPN, NANP, NUGGC, PCDHB16, PCNP, PELP1, PHF7, PIGO, PIGW, PLEKHG5, PRPS1, PRR14L, PYCR1, RAD51, RBM28, SBK1,
SCML2, SIAE, SLC16A1, SLC36A2, SLC5A5, SLX4, SNAPC3, SPEM1, SUPT7L, TERF1, TJAP1, TOR2A, TRIM6, TSPAN31, TTC9C, TYRO3, ULK2, UQCC3, WDR5B, ZBTB3, ZCCHC4, ZNF560, ZNF570, ZNF584, ZNF726,
ZYG11A

Weak evidence from PAR-CLIP, PMID 27292025 (162):
ABCF1, ABCF3, ABCG8, ADA2, ADSL, AGAP9, ANKMY1, AQP6, ARGFX, ARL5A, ATF7IP, ATP1B4, ATP6V0A2, BKGD, BMPR1A, BNIP2, C1GALT1C1, C6orf132, CAND1, CBFA2T2, CCPG1, CDK9, CDR1, CEP43, CHMP1B,
CHP1, CLDN12, CLN8, CPM, CRCP, CYP7B1, CYTH2, DENND2C, DHODH, DNTTIP2, DOCK11, DSN1, EEF2K, ESCO2, FAM241A, FBXO48, FECH, FEM1A, FLCN, FOSL2, FZD4, GARIN1A, GCNT3, GDPGP1, GGCX,
GIPC1, GJC1, GLMP, GLP2R, GNPTAB, GNPTG, GPALPP1, GTPBP3, HACE1, HAUS3, HECW2, HELZ, HSP90B1, IMP4, IREB2, ITGAX, KCNE4, KIF3A, L2HGDH, LAT2, LAX1, LILRA5, LIPG, LIPH, LPAR2,
LPIN3, LYZ, MAGI3, MAN1C1, MAST3, MCM9, MED17, MED29, MPZL3, MRNIP, MRPS21, MRPS23, MRRF, MYOM2, NAA30, NCAPG2, NKAP, NUCB1, NUDT19, NUP205, OCIAD2, OPRK1, OR2A4, PDK1, PKNOX1,
PLEKHG3, POLR3K, PPM1K, PPP1R12B, PPP1R3G, PTDSS2, PTGR2, QTRT2, RAB5C, RANBP6, RAP2B, RASA4, RBMS2, RBSN, RC3H1, RGS9BP, RLIM, RNF11, RNF125, RPL18A, RSBN1L, RTL8C, SDHAF1, SFXN3, SLC12A8,
SLC25A16, SLC30A7, SNTB2, SPATS2L, SPCS3, SPTLC3, SRSF7, STAT2, STYX, SUSD1, TACO1, TANK, TAT, TGIF1, TMED4, TMEM33, TMEM44, TMPRSS12, TNNI1, TRAF1, TRIM45, TRPM6, TTC22, TTC39C, TXNDC15,
VCAM1, VENTX, VPS18, VPS53, WFDC8, XTBD1, ZBTB34, ZDHHC24, ZFP42, ZNF35, ZNF619, ZNF835

microRNA: hsa-miR-6086
